MNXR198171: UDP-apiose:apigenin 7-O-beta-D-glucoside 2''-O-beta-D-apiofuranosyltransferase

Reaction: UDP (MNXM1102128) + apiin (MNXM1371936) = UDP-alpha-D-apiose (MNXM1108327) + apigenin 7-O-beta-D-glucoside (MNXM2794)
Mass and charge balanced.
EC numbers: 2.4.2.25 (flavone apiosyltransferase)

The same reaction in each source database:
- KEGG R04526 (UDP-apiose:apigenin 7-O-beta-D-glucoside 2''-O-beta-D-apiofuranosyltransferase): UDP-apiose + Apigenin 7-O-beta-D-glucoside <=> UDP + Apigenin 7-O-[beta-D-apiosyl-(1->2)-beta-D-glucoside]
